An enzyme class
Reactions measured:
- Dimethylallyl diphosphate + Isopentenyl diphosphate <-> Diphosphate + Geranyl diphosphate
- Isopentenyl diphosphate + Geranyl diphosphate <-> Diphosphate + trans,trans-Farnesyl diphosphate
- Isopentenyl diphosphate + trans,trans-Farnesyl diphosphate <-> Diphosphate + Geranylgeranyl diphosphate
- 2 Isopentenyl diphosphate + Geranyl diphosphate <-> 2 Diphosphate + Geranylgeranyl diphosphate
- Dimethylallyl diphosphate + 3 Isopentenyl diphosphate <-> 3 Diphosphate + Geranylgeranyl diphosphate

EC 2.5.1.29, geranylgeranyl diphosphate synthase (SABIO-RK enzyme)
Other names: (2E,6E)-farnesyl-diphosphate:isopentenyl-diphosphate farnesyltranstransferase; geranylgeranyl-diphosphate synthase; geranylgeranyl pyrophosphate synthetase; geranylgeranyl-PP synthetase; farnesyltransferase; geranylgeranyl pyrophosphate synthase; farnesyltranstransferase (obsolete)
Class: Transferases > Transferring alkyl or aryl groups, other than methyl groups > Transferring alkyl or aryl groups, other than methyl groups